Curated chemical-gene interactions, Comparative Toxicogenomics Database
Organism: Homo sapiens

The compound results in increased expression of protein:
- PRL (PMID 7106173)

Interactions in context:
- Bromocriptine inhibits the reaction [the compound results in increased expression of PRL protein] (PMID 7106173)

Compound: Nalorphine (MeSH D009269)
